Pathway figure: Cellular signaling with a bacterial monosaccharide.(a) The ADP-heptose biosynthesis pathway illustrating the transketolase step, which establishes the seven-carbon skeleton
Paper: Bacterial Carbohydrate Diversity – A Brave New World. Barbara Imperiali. Curr Opin Chem Biol. ;53:1-8. PMC6893104, Figure 3
Possible Homo sapiens genes, matched automatically to the figure's text: WDTC1, TIFA, NR2C2, ALPK1, MAP3K7CL, AK1, NFKBIA, NFKB1, NFKB2, REL, RELA, RELB

Caption: Cellular signaling with a bacterial monosaccharide.(a) The ADP-heptose biosynthesis pathway illustrating the transketolase step, which establishes the seven-carbon skeleton. The key intermediate, HBP, is highlighted in a blue box. (b) Cellular delivery of bacterial HBP by various pathogens and signaling cascade initiated by activation of ALPK1 ultimately leading to transcriptional regulation via NF-κB stimulating an inflammatory response.
